WTAPP1 (Homo sapiens): relations recorded in Comparative Toxicogenomics Database

WTAPP1 is affected by S-(1,2-dichlorovinyl)-L-cysteine [PMID 35811015]; benzo[a]pyrene [PMID 32234424]; formaldehyde [PMID 28937961].